Pathway figure: Antifibrotic Effects of Inhaled Treprostinil: An Emerging Option for ILD
Paper: The Antifibrotic Effects of Inhaled Treprostinil: An Emerging Option for ILD. Martin Kolb, et al. Adv Ther. 2022;39(9):3881-3895. PMC9402520, F1
Automatic matches of the figure's words to Homo sapiens gene names (unchecked): PTGER2, SPAG11B, ATP8A2, ADCY1, ADCY2, ADCY3, ADCY4, ADCY5, ADCY6, ADCY7, ADCY8, ADCY9, ADCY10, COL6A1, COL6A2, COL6A3, COL6A5, COL6A6, COL7A1, COL8A1, COL8A2, COL9A1, COL9A2, COL9A3, COL10A1, COL11A1, COL11A2, COL12A1, COL13A1, COL14A1, COL15A1, COL16A1, COL17A1, COL18A1, COL19A1, COL20A1, COL21A1, COL22A1, COL23A1, COL24A1, COL25A1, COL26A1, COL27A1, COL28A1, COL1A1, COL1A2, COL4A1, COL4A2, COL4A3, COL4A4, COL4A5, COL4A6, COL5A1, COL5A2, COL5A3, PTGDR, TFDP1, REEP5, PDGFA, PDGFB, PDGFC, PDGFD, B3GNT2, PRKAR1A, PRKAR1B, PRKAR2A, PRKAR2B, PRKACA, PRKACB, PRKACG, PPARD

Caption: Schematic depicting the impact of treprostinil on the relationship between vascular remodeling, cytokine overexpression, and the development of fibrosis within the lungs. Treprostinil binds and activates the EP2, IP, and DP1 receptors and activates the PPARβ receptors to produce antifibrotic effects. Activation of the EP2, IP, and DP1 receptors leads to vasodilation. Activation of EP2 additionally inhibits fibroblast to myofibroblast differentiation, suppresses fibroblast proliferation, and suppresses collagen overproduction. Activation of DP1 additionally reduces inflammatory cell recruitment and reduces extracellular matrix synthesis. Activation of the nuclear receptor PPARβ leads to suppressed fibroblast proliferation. Collectively, treprostinil activates EP2, IP, DP1, and PPARβ and causes vasodilation, reduced vascular remodeling, reduced fibroblast activity, proliferation and collagen deposition, and reduced inflammation, thereby promoting antifibrotic activity. Mechanistically, when IP, EP2, and DP1 are activated, G protein-coupled signaling triggers adenylyl cyclase and converts ATP to cAMP, which drives the activation of TGFβ1, PDGFββ, and PKA, leading to therapeutic effects. Treprostinil activation of PPARβ drives therapeutic effects via an anti-inflammatory pathway, leading to activation of retinoid X receptor, suppression of B cell lymphoma 6, and suppression of protein kinase C-α (not shown). IP prostacyclin receptor, EP2 prostaglandin E type 2 receptor, DP1 prostaglandin D type 1 receptor, PPARβ peroxisome proliferator-activated receptor β, ECM extracellular matrix, AC adenylyl cyclase, ATP adenosine triphosphate, cAMP cyclic adenosine monophosphate, TGFβ1 transforming growth factor β1, PDGFββ platelet-derived growth factor ββ, PKA protein kinase A
